EC 2.3.1.48: histone acetyltransferase (BRENDA) (part 19 of 26)

Source tissue (continued):
- embryonic stem cell; Mus musculus [Li 2010, Li 2012a]
- embryonic stem cell (E14.1, 129/Ola cells); Mus musculus [Perez-Campo 2009]
- erythroid cell; Mus musculus [Li 2010, Katsumoto 2008]
- erythroid progenitor cell; Mus musculus [Perez-Campo 2009]
- esophageal squamous cell carcinoma cell; Homo sapiens [Fiorentino 2018]
- expression of GCN5 is decreased significantly in the bone tissue sections of ovariectomized mice or aged mice; Mus musculus [Zhang 2015]
- fibroblast; Homo sapiens, Mus musculus [Iizuka 2009, Lan 2020]
- fibroblast (primary dermal); Homo sapiens [Kim 2009b]
- flower; Vitis vinifera [Aquea 2010]
- flower bud (HAM1 or the HAM2 genes display an overlapping expression pattern, mainly in growing organs such as shoots and flower buds); Arabidopsis thaliana [Latrasse 2008]
- forebrain (Qkf/Morf); Mus musculus [Voss 2009]
- fruit; Vitis vinifera [Aquea 2010]
- gastric cancer cell; Homo sapiens [Iizuka 2009, Fiorentino 2018]
- gastrula dormant; Artemia nauplii [Estepa 1983]
- germ cell; Mus musculus [Voss 2009]
- glia cell (in the embryonic cortex, nestin-positive precursors and betaII-tubulin positive neurons from E12-E13 primary cortical precursor cell culture); Mus musculus [Wang 2010]
- glioblastoma cell (from brain tumor); Homo sapiens [Secci 2014]
- glioma cell; Homo sapiens [Fiorentino 2018]
- granulosa cell; Mus musculus [Yin 2017]
- H-358 cell; Homo sapiens [Chen 2013]
- H-460 cell; Homo sapiens [Chen 2013]
- H4 neuroglioma cell; Homo sapiens [Ko 2009]
- HCC-70 cell; Homo sapiens [Thorsheim 2016]
- HCT-116 cell; Homo sapiens [Li 2011, Carradori 2014, Zhang 2018b]
- HCT-116 cell (colon tumor cell line); Homo sapiens [Stimson 2005]
- head (zMoz expression is restricted to the zebrafish head); Danio rerio [Voss 2009]
- HEK-293 cell; Homo sapiens [Souto 2008, Voss 2009, Dekker 2009, Shrimp 2016]
- HEK-293 cell (p53 modulation assay); Homo sapiens [Ravindra 2009]
- HEK-293T cell; Homo sapiens [Li 2011, Li 2012b]
- HeLa cell; Homo sapiens [Benson 2004, Taipale 2005, Mantelingu 2007, Sun 2005, Lee 2007, Costi 2007, Ravindra 2009, Li 2011, Secci 2014, Fuellgrabe 2013, Ouyang 2019, Rollins 2017]
- hematopoietic stem cell; Mus musculus [Valerio 2017]
- HEP-3B cell; Homo sapiens [Zheng 2013]
- Hep-G2 cell; Homo sapiens [Taipale 2005, Ghizzoni 2009, Inagaki 2016a, Zheng 2013, Inagaki 2016b]
- Hep-G2 cell (liver cancer cell line, histones are hyperacetylated in hepatocarcinomas); Homo sapiens [Ravindra 2009]
- hepatocarcinoma cell (high expression รถevel of CBP/p300 in hepatocarcinoma tissue); Homo sapiens [Inagaki 2016a]
- hepatocellular carcinoma cell (P300/CBP-associated factor expression level analysis); Homo sapiens [Zheng 2013]
- hepatocyte (primary); Rattus norvegicus [Park 2005]
- hepatoma cell; Homo sapiens [Fiorentino 2018, Inagaki 2016b]
- hepatoma cell (tissue culture cell, HTC cells); Drosophila melanogaster [Wiegand 1981]
- hepatoma HLE cell; Homo sapiens [Inagaki 2016a, Inagaki 2016b]
- HFF2/T cell; Homo sapiens [Iizuka 2009]
- HT-29 cell (colon tumor cell line); Homo sapiens [Stimson 2005]
- Huh-7 cell; Homo sapiens [Zheng 2013, Inagaki 2016b]
- inflorescence; Arabidopsis thaliana [Kim 2009a]
- inflorescence (meristem and stamen); Arabidopsis thaliana [Cohen 2009]
- JURKAT cell; Homo sapiens [Zhao 2012]
- JURKAT cell (Tip60 co-localizes with the UHRF1/DNMT1 complex); Homo sapiens [Achour 2009]
- KBM-5 cell; Homo sapiens [Sung 2008]
- Kc cell; Drosophila melanogaster [Feller 2015]
- kidney; Betapolyomavirus macacae [Otto 1980]
- kidney cell line (human embryonic kidney A293 cells); Homo sapiens [Sung 2008]
- larva; Artemia salina [Cano 1979]
- leaf; Arabidopsis thaliana, Vitis vinifera [Bertrand 2003, Servet 2008, Aquea 2010]
- lens (expressed in embryonic lens. The lens-specific chromatin domain contains both promoter localized CBP on the background of locus spread-presence of CBP and p300); Mus musculus [Yang 2007]
- liver; Bos taurus, Rattus norvegicus, Sus scrofa, Mus musculus, Ictidomys tridecemlineatus [Libby 1978, Fukushima 1980, Libby 1980, Attisano 1990, Yukioka 1984, Kelner 1984, Wiktorowicz 1981, Wiktorowicz 1982, Bardag-Gorce 2007, Ravindra 2009, Rouble 2018]
- liver (fetal); Mus musculus [Perez-Campo 2009]
- liver (fetal, expression of Moz); Mus musculus [Voss 2009]
- LNCaP cell; Homo sapiens [Lee 2007]
- lung cancer cell; Homo sapiens [Fiorentino 2018]
- lymphocyte; Bos taurus [Bohm 1980]
- macrophage; Mus musculus [Perez-Campo 2009]
- mammary ductal carcinoma cell; Homo sapiens [Liu 2019b]
- MCF-7 cell; Homo sapiens [Souto 2008, Iizuka 2009, Liu 2013, Liu 2019b, Rollins 2017]
- medulloblastoma cell; Homo sapiens [Fiorentino 2018]
- MEL cell; Mus musculus [Li 2010]
- mesenchymal stem cell; Mus musculus [Zhang 2016]
- monocyte (leukemic); Homo sapiens [Champagne 1999]
- myeloid progenitor cell; Mus musculus [Katsumoto 2008]
- natural killer cell (invariant natural killer T (iNKT) cells. Enzyme GCN5 promotes iNKT development during the maturation stage. iNKT cells undergo several well-defined developmental stages in the thymus. Dramatic accumulation of iNKT cells at the stage 0 in thymus of Gcn5 knockout mice); Mus musculus [Wang 2017]
- NCI-H1048 cell; Homo sapiens [Simo-Riudalbas 2015]
- NCI-H1672 cell; Homo sapiens [Simo-Riudalbas 2015]
- NCI-H1963 cell; Homo sapiens [Simo-Riudalbas 2015]
- NCI-H2029 cell; Homo sapiens [Simo-Riudalbas 2015]
- NCI-H2171 cell; Homo sapiens [Simo-Riudalbas 2015]
- NCI-H740 cell; Homo sapiens [Simo-Riudalbas 2015]
- NCI-N417 cell; Homo sapiens [Simo-Riudalbas 2015]
- neural stem cell (e.g. GFAP-positive astrocyytes and A2B5-positive oligodendrocyte precursors); Mus musculus [Wang 2010]
- neuroblast; Drosophila melanogaster [Voss 2009]
- neuroblastoma cell (from neuronal tissue); Homo sapiens [Secci 2014]
- neuron (the Qkf gene, in addition to being strongly expressed in the developing cerebral cortex and in adult neural stem cells, is also expressed in post-mitotic cells such as neurons); Mus musculus [Voss 2009]
- neuron (the embryonic cortex, nestin-positive precursors and betaII-tubulin positive neurons from E12-E13 primary cortical precursor cell culture); Mus musculus [Wang 2010]
- NIH-3T3 cell; Mus musculus [Badri 2008]
- non-small cell lung cancer cell; Homo sapiens [Fiorentino 2018]
- non-small cell lung cancer cell (high GCN5 expression level which correlates with tumor size); Homo sapiens [Chen 2013]
- oocyte; Mus musculus [Yin 2017]
- oral tongue squamous cell carcinoma cell; Homo sapiens [Fiorentino 2018]
- osteoblast; Mus musculus [Voss 2009]
- ovarian follicle; Drosophila melanogaster [Voss 2009]
- ovary; Homo sapiens [Lan 2020]
- ovary cancer cell; Homo sapiens [Iizuka 2009, Fiorentino 2018]
- P-19 cell; Mus musculus [Lamparter 2016]
- PC-3 cell; Homo sapiens [Gong 2006]
- plasmodium; Physarum polycephalum [Lopez-Rodas 1992]
- PLC/PRF/5 cell; Homo sapiens [Zheng 2013]
- pre-B-lymphocyte; Mus musculus [Katsumoto 2008]
- prostate cancer cell; Homo sapiens [Gong 2006]
- prostate cancer cell line (DU145); Homo sapiens [Lee 2007]
- retina; Rattus norvegicus [Kadiyala 2012]
- root; Vitis vinifera [Aquea 2010]
- root (meristematic part of root of embryos); Zea mays [Lusser 1999]
- S2 cell; Drosophila melanogaster [Feller 2015]
- SAOS-2 cell; Homo sapiens [Iizuka 2009]
- seedling; Pisum sativum, Arabidopsis thaliana [Sendra 1986, Salvador 1985, Kim 2009a, Hu 2015, Aquea 2017]
- seedling (axe); Pisum sativum [Mingarro 1993]
- seedling (i.e. embryo); Zea mays, Pisum sativum [Eberharter 1996, Mingarro 1993, Lusser 1999]
- SH-SY5Y cell (neuroblastoma); Homo sapiens [Ko 2009]
- shoot (HAM1 or the HAM2 genes display an overlapping expression pattern, mainly in growing organs such as shoots and flower buds); Arabidopsis thaliana [Latrasse 2008]
- SK-HEP-1 cell; Homo sapiens [Inagaki 2016a, Zheng 2013, Inagaki 2016b]
- SK-N-BE(2) cell; Homo sapiens [Secci 2014]
- skeletal muscle; Ictidomys tridecemlineatus, Mus musculus [Rouble 2018, Dent 2017]
- small cell lung cancer cell; Homo sapiens [Simo-Riudalbas 2015]
- smooth muscle cell; Saccharomyces cerevisiae, Homo sapiens [Ouyang 2019]
- spleen; Mus musculus [Perez-Campo 2009]
- synovial fibroblast (in immune-related disease, HBO1 is upregulated in synovial fibroblasts, which are the key pathogenic factors contributing to the development and progression of rheumatoid arthritis); Homo sapiens [Lan 2020]
- T-47D cell; Homo sapiens [Liu 2019b]
- T-cell; Mus musculus [Perez-Campo 2009]
- T-lymphocyte; Mus musculus [Wang 2017]
- tachyzoite; Toxoplasma gondii [Jeffers 2016a, Stilger 2013, Wang 2014, Jeffers 2016b]
- testicular cancer cell; Homo sapiens [Iizuka 2009]
- testis; Homo sapiens [Lan 2020]
- testis (HBO1); Homo sapiens [Voss 2009]
- thymocyte; Mus musculus [Wang 2017]
- thymus; Rattus norvegicus, Bos taurus, Mus musculus [Gallwitz 1972, Cullis 1982, Wong 1980, Wong 1991, Wong 1985, Belikoff 1980, Sures 1980, Perez-Campo 2009, Wang 2017]
- U-1810 cell; Homo sapiens [Fuellgrabe 2013]
- U-87 cell; Homo sapiens [Secci 2014]
- U-937 cell; Homo sapiens [Huang 2005, Tahan 2008, Mai 2009, Milite 2011, Carradori 2014, Fiorentino 2018]
- U-937 cell (leukemia cell line); Homo sapiens [Mai 2006, Souto 2008]
- U2-OS cell; Homo sapiens [Li 2011, Fuellgrabe 2013]
- umbilical vein endothelial cell; Homo sapiens [Chen 2008]
- urinary bladder cancer cell; Homo sapiens [Iizuka 2009]
- white adipose tissue; Ictidomys tridecemlineatus [Rouble 2018]
- WI-38 cell; Homo sapiens [Simo-Riudalbas 2015]

References:
[Gallwitz 1972] Gallwitz, D.; Sures, I. Histone acetylation. Purification and properties of three histone-specific acetyltransferases from rat thymus nuclei (1972), Biochim. Biophys. Acta, 263, 315-328.
[Libby 1978] Libby, P.R. Calf liver nuclear N-acetyltransferases. Purification and properties of two enzymes with both spermidine acetyltransferase and histone acetyltransferase activities (1978), J. Biol. Chem., 253, 233-237.
[Fukushima 1980] Fukushima, M.; Ota, K.; Fujimoto, D.; Horiuchi, K. Nucleosome-histone acetyltransferase from rat liver chromatin (1980), Biochem. Biophys. Res. Commun., 92, 1409-1414.
[Sendra 1986] Sendra, R.; Salvador, M.L.; Lopez-Rodas, G.; Tordera, V.; Franco, L. A plant histone acetyltransferase specific for H3 in nucleosomes (1986), Plant Sci., 46, 189-194.
[Salvador 1985] Salvador, M.L.; Sendra, R.; Lopez-Rodas, G.; Tordera, V.; Franco, L. On the ubiquitous presence of histone acetyltransferase B in eukaryotes (1985), FEBS Lett., 191, 55-58.
[Libby 1980] Libby, P.R. Rat liver nuclear N-acetyltransferases: separation of two enzymes with both histone and spermidine acetyltransferase activity (1980), Arch. Biochem. Biophys., 203, 384-389.
[Lopez-Rodas 1992] Lopez-Rodas, G.; Brosch, G.; Golderer, G.; Lindner, H.; Grobner, P.; Loidl, P. Enzymes involved in the dynamic equilibrium of core histone acetylation of Physarum polycephalum (1992), FEBS Lett., 296, 82-86.
[Attisano 1990] Attisano, L.; Lewis, P.N. Purification and characterization of two porcine liver nuclear histone acetyltransferases (1990), J. Biol. Chem., 265, 3949-3955.
[Yukioka 1984] Yukioka, M.; Sasaki, S.; Qi, S.L.; Inoue, A. Two species of histone acetyltransferase in rat liver nuclei (1984), J. Biol. Chem., 259, 8372-8377.
[Kelner 1984] Kelner, D.N.; McCarty, K.S. Porcine liver nuclear histone acetyltransferase. Partial purification and basic properties (1984), J. Biol. Chem., 259, 3413-3419.
[Cullis 1982] Cullis, P.M.; Wolfenden, R.; Cousens, L.S.; Alberts, B.M. Inhibition of histone acetylation by N-[2-(S-coenzyme A)acetyl] spermidine amide, a multisubstrate analog (1982), J. Biol. Chem., 257, 12165-12169.
[Wiktorowicz 1981] Wiktorowicz, J.E.; Campos, K.L.; Bonner, J. Substrate and product inhibition initial rate kinetics of histone acetyltransferase (1981), Biochemistry, 20, 1464-1467.
[Wong 1980] Wong, L.J.C. Effect of sea urchin sperm chromatin on histone acetylation (1980), Biochem. Biophys. Res. Commun., 97, 1362-1369.
[Wong 1991] Wong, L.J.C.; Sharpe, D.J.; Wong, S.S. High-mobility group and other nonhistone substrates for nuclear histone N-acetyltransferase (1991), Biochem. Genet., 29, 461-475.
[Wong 1985] Wong, L.J.; Patton, W.F. Salt inhibition of nuclear histone acetyltransferase from calf thymus (1985), Int. J. Biochem., 17, 123-126.
[Otto 1980] Otto, B.; Bohm, J.; Knippers, R. A histone-specific acetyltransferase is associated with simian-virus-40 chromatin (1980), Eur. J. Biochem., 112, 363-366.
[Wiktorowicz 1982] Wiktorowicz, J.E.; Bonner, J. Studies on histone acetyltransferase. Partial purification and basic properties (1982), J. Biol. Chem., 257, 12893-12900.
[Wiegand 1981] Wiegand, R.C.; Brutlag, D.L. Histone acetylase from Drosophila melanogaster specific for H4 (1981), J. Biol. Chem., 256, 4578-4583.
[Belikoff 1980] Belikoff, E.; Wong, L.J.; Alberts, B.M. Extensive purification of histone acetylase A, the major histone N-acetyl transferase activity detected in mammalian cell nuclei (1980), J. Biol. Chem., 255, 11448-11453.
[Sures 1980] Sures, I.; Gallwitz, D. Histone-specific acetyltransferases from calf thymus. Isolation, properties, and substrate specificity of three different enzymes (1980), Biochemistry, 19, 943-951.
[Estepa 1983] Estepa, I.; Pestana, A. Isolation and partial characterization of three histone-specific acetyltransferases from Artemia (1983), Eur. J. Biochem., 132, 249-254.
[Bohm 1980] Bohm, J.; Schlaeger, E.J.; Knippers, R. Acetylation of nucleosomal histones in vitro (1980), Eur. J. Biochem., 112, 353-362.
[Cano 1979] Cano, A.; Pestana, A. Purification and properties of a histone acetyltransferase from Artemia salina, highly efficient with H1 histone (1979), Eur. J. Biochem., 97, 65-72.
[Eberharter 1996] Eberharter, A.; Lechner, T.; Goralik-Schramel, M.; Loidl, P. Purification and characterization of the cytoplasmic histone acetyltransferase B of maize embryos (1996), FEBS Lett., 386, 75-81.
[Mingarro 1993] Mingarro, I.; Sendra, R.; Salvador, M.L.; Franco, L. Site specificity of pea histone acetyltransferase B in vitro (1993), J. Biol. Chem., 268, 13248-13252.
[Champagne 1999] Champagne, N.; Bertos, N.R.; Pelletier, N.; Wang, A.H.; Vezmar, M.; Yang, Y.; Heng, H.H.; Yang, X.J. Identification of a human histone acetyltransferase related to monocytic leukemia zinc finger protein (1999), J. Biol. Chem., 274, 28528-28536.
[Lusser 1999] Lusser, A.; Eberharter, A.; Loidl, A.; Goralik-Schramel, M.; Horngacher, M.; Haas, H.; Loidl, P. Analysis of the histone acetyltransferase B complex of maize embryos (1999), Nucleic Acids Res., 27, 4427-4435.
[Bertrand 2003] Bertrand, C.; Bergounioux, C.; Domenichini, S.; Delarue, M.; Zhou, D.X. Arabidopsis histone acetyltransferase AtGCN5 regulates the floral meristem activity through the WUSCHEL/AGAMOUS pathway (2003), J. Biol. Chem., 278, 28246-28251.
[Benson 2004] Benson, L.J.; Annunziato, A.T. In vitro analysis of histone acetyltransferase activity (2004), Methods, 33, 45-52.
[Taipale 2005] Taipale, M.; Rea, S.; Richter, K.; Vilar, A.; Lichter, P.; Imhof, A.; Akhtar, A. hMOF histone acetyltransferase is required for histone H4 lysine 16 acetylation in mammalian cells (2005), Mol. Cell. Biol., 25, 6798-6810.
[Park 2005] Park, P.H.; Lim, R.W.; Shukla, S.D. Involvement of histone acetyltransferase (HAT) in ethanol-induced acetylation of histone H3 in hepatocytes: potential mechanism for gene expression (2005), Am. J. Physiol. Gastrointest. Liver Physiol., 289, G1124-G1136.
[Bardag-Gorce 2007] Bardag-Gorce, F.; French, B.A.; Joyce, M.; Baires, M.; Montgomery, R.O.; Li, J.; French, S. Histone acetyltransferase p300 modulates gene expression in an epigenetic manner at high blood alcohol levels (2007), Exp. Mol. Pathol., 82, 197-202.
[Mai 2006] Mai, A.; Rotili, D.; Tarantino, D.; Ornaghi, P.; Tosi, F.; Vicidomini, C.; Sbardella, G.; Nebbioso, A.; Miceli, M.; Altucci, L.; Filetici, P. Small-molecule inhibitors of histone acetyltransferase activity: identification and biological properties (2006), J. Med. Chem., 49, 6897-6907.
[Mantelingu 2007] Mantelingu, K.; Kishore, A.H.; Balasubramanyam, K.; Kumar, G.V.; Altaf, M.; Swamy, S.N.; Selvi, R.; Das, C.; Narayana, C.; Rangappa, K.S.; Kundu, T.K. Activation of p300 histone acetyltransferase by small molecules altering enzyme structure: probed by surface-enhanced Raman spectroscopy (2007), J. Phys. Chem. B, 111, 4527-4534.
[Stimson 2005] Stimson, L.; Rowlands, M.G.; Newbatt, Y.M.; Smith, N.F.; Raynaud, F.I.; Rogers, P.; Bavetsias, V.; Gorsuch, S.; Jarman, M.; Bannister, A.; Kouzarides, T.; McDonald, E.; Workman, P.; Aherne, G.W. Isothiazolones as inhibitors of PCAF and p300 histone acetyltransferase activity (2005), Mol. Cancer Ther., 4, 1521-1532.
[Huang 2005] Huang, W.C.; Chen, C.C. Akt phosphorylation of p300 at Ser-1834 is essential for its histone acetyltransferase and transcriptional activity (2005), Mol. Cell. Biol., 25, 6592-6602.
[Gong 2006] Gong, J.; Zhu, J.; Goodman, O.B.; Pestell, R.G.; Schlegel, P.N.; Nanus, D.M.; Shen, R. Activation of p300 histone acetyltransferase activity and acetylation of the androgen receptor by bombesin in prostate cancer cells (2006), Oncogene, 25, 2011-2021.
[Sun 2005] Sun, Y.; Jiang, X.; Chen, S.; Fernandes, N.; Price, B.D. A role for the Tip60 histone acetyltransferase in the acetylation and activation of ATM (2005), Proc. Natl. Acad. Sci. USA, 102, 13182-13187.
[Servet 2008] Servet, C.; Benhamed, M.; Latrasse, D.; Kim, W.; Delarue, M.; Zhou, D.X. Characterization of a phosphatase 2C protein as an interacting partner of the histone acetyltransferase GCN5 in Arabidopsis (2008), Biochim. Biophys. Acta, 1779, 376-382.
[Lee 2007] Lee, Y.H.; Hong, S.W.; Jun, W.; Cho, H.Y.; Kim, H.C.; Jung, M.G.; Wong, J.; Kim, H.I.; Kim, C.H.; Yoon, H.G. Anti-histone acetyltransferase activity from allspice extracts inhibits androgen receptor-dependent prostate cancer cell growth (2007), Biosci. Biotechnol. Biochem., 71, 2712-2719.
[Sung 2008] Sung, B.; Pandey, M.K.; Ahn, K.S.; Yi, T.; Chaturvedi, M.M.; Liu, M.; Aggarwal, B.B. Anacardic acid (6-nonadecyl salicylic acid), an inhibitor of histone acetyltransferase, suppresses expression of nuclear factor-kappaB-regulated gene products involved in cell survival, proliferation, invasion, and inflammation through inhibition of the i (2008), Blood, 111, 4880-4891.
[Souto 2008] Souto, J.A.; Conte, M.; Alvarez, R.; Nebbioso, A.; Carafa, V.; Altucci, L.; de Lera, A.R. Synthesis of benzamides related to anacardic acid and their histone acetyltransferase (HAT) inhibitory activities (2008), ChemMedChem, 3, 1435-1442.
[Tahan 2008] Tahan, F.; Jazrawi, E.; Moodley, T.; Rovati, G.E.; Adcock, I.M. Montelukast inhibits tumour necrosis factor-alpha-mediated interleukin-8 expression through inhibition of nuclear factor-kappaB p65-associated histone acetyltransferase activity (2008), Clin. Exp. Allergy, 38, 805-811.
[Costi 2007] Costi, R.; Di Santo, R.; Artico, M.; Miele, G.; Valentini, P.; Novellino, E.; Cereseto, A. Cinnamoyl compounds as simple molecules that inhibit p300 histone acetyltransferase (2007), J. Med. Chem., 50, 1973-1977.
[Yang 2007] Yang, Y.; Wolf, L.V.; Cvekl, A. Distinct embryonic expression and localization of CBP and p300 histone acetyltransferases at the mouse alphaA-crystallin locus in lens (2007), J. Mol. Biol., 369, 917-926.
[Badri 2008] Badri, K.R.; Zhou, Y.; Dhru, U.; Aramgam, S.; Schuger, L. Tension Induced/inhibited Proteins (TIPs) are novel partners of the histone acetyltransferase p300: TIPs SANT domain in p300 activity and TIP-6-induced adipogenesis (2008), Mol. Cell. Biol., 28, 6358-6372.
[Achour 2009] Achour, M.; Fuhrmann, G.; Alhosin, M.; Ronde, P.; Chataigneau, T.; Mousli, M.; Schini-Kerth, V.B.; Bronner, C. UHRF1 recruits the histone acetyltransferase Tip60 and controls its expression and activity (2009), Biochem. Biophys. Res. Commun., 390, 523-528.
[Voss 2009] Voss, A.K.; Thomas, T. MYST family histone acetyltransferases take center stage in stem cells and development (2009), Bioessays, 31, 1050-1061.
[Mai 2009] Mai, A.; Rotili, D.; Tarantino, D.; Nebbioso, A.; Castellano, S.; Sbardella, G.; Tini, M.; Altucci, L. Identification of 4-hydroxyquinolines inhibitors of p300/CBP histone acetyltransferases (2009), Bioorg. Med. Chem. Lett., 19, 1132-1135.
[Dekker 2009] Dekker, F.J.; Ghizzoni, M.; van der Meer, N.; Wisastra, R.; Haisma, H.J. Inhibition of the PCAF histone acetyl transferase and cell proliferation by isothiazolones (2009), Bioorg. Med. Chem., 17, 460-466.
[Perez-Campo 2009] Perez-Campo, F.M.; Borrow, J.; Kouskoff, V.; Lacaud, G. The histone acetyl transferase activity of monocytic leukemia zinc finger is critical for the proliferation of hematopoietic precursors (2009), Blood, 113, 4866-4874.
[Li 2010] Li, X.; Hu, X.; Patel, B.; Zhou, Z.; Liang, S.; Ybarra, R.; Qiu, Y.; Felsenfeld, G.; Bungert, J.; Huang, S. H4R3 methylation facilitates beta-globin transcription by regulating histone acetyltransferase binding and H3 acetylation (2010), Blood, 115, 2028-2037.
[Latrasse 2008] Latrasse, D.; Benhamed, M.; Henry, Y.; Domenichini, S.; Kim, W.; Zhou, D.X.; Delarue, M. The MYST histone acetyltransferases are essential for gametophyte development in Arabidopsis (2008), BMC Plant Biol., 8, 121.
[Katsumoto 2008] Katsumoto, T.; Yoshida, N.; Kitabayashi, I. Roles of the histone acetyltransferase monocytic leukemia zinc finger protein in normal and malignant hematopoiesis (2008), Cancer Sci., 99, 1523-1527.
[Kim 2009a] Kim, W.; Benhamed, M.; Servet, C.; Latrasse, D.; Zhang, W.; Delarue, M.; Zhou, D.X. Histone acetyltransferase GCN5 interferes with the miRNA pathway in Arabidopsis (2009), Cell Res., 19, 899-909.
[Wang 2010] Wang, J.; Weaver, I.; Gauthier-Fisher, A.; Wang, H.; He, L.; Yeomans, J.; Wondisford, F.; Kaplan, D.; Miller, F. CBP histone acetyltransferase activity regulates embryonic neural differentiation in the normal and Rubinstein-Taybi syndrome brain (2010), Dev. Cell, 18, 114-125.
[Ghizzoni 2009] Ghizzoni, M.; Haisma, H.J.; Dekker, F.J. Reactivity of isothiazolones and isothiazolone-1-oxides in the inhibition of the PCAF histone acetyltransferase (2009), Eur. J. Med. Chem., 44, 4855-4861.
[Iizuka 2009] Iizuka, M.; Takahashi, Y.; Mizzen, C.A.; Cook, R.G.; Fujita, M.; Allis, C.D.; Frierson, H.F.; Fukusato, T.; Smith, M.M. Histone acetyltransferase Hbo1: catalytic activity, cellular abundance, and links to primary cancers (2009), Gene, 436, 108-114.
[Chen 2008] Chen, W.; Bacanamwo, M.; Harrison, D.G. Activation of p300 histone acetyltransferase activity is an early endothelial response to laminar shear stress and is essential for stimulation of endothelial nitric-oxide synthase mRNA transcription (2008), J. Biol. Chem., 283, 16293-16298.
[Ravindra 2009] Ravindra, K.C.; Selvi, B.R.; Arif, M.; Reddy, B.A.; Thanuja, G.R.; Agrawal, S.; Pradhan, S.K.; Nagashayana, N.; Dasgupta, D.; Kundu, T.K. Inhibition of lysine acetyltransferase KAT3B/p300 activity by a naturally occurring hydroxynaphthoquinone, plumbagin (2009), J. Biol. Chem., 284, 24453-24464.
[Ko 2009] Ko, M.H.; Puglielli, L. Two endoplasmic reticulum (ER)/ER intermediate compartment-based lysine acetyltransferases post-translationally regulate BACE1 levels (2009), J. Biol. Chem., 284, 2482-2492.
[Aquea 2010] Aquea, F.; Timmermann, T.; Arce-Johnson, P. Analysis of histone acetyltransferase and deacetylase families of Vitis vinifera (2010), Plant Physiol. Biochem., 48, 194-199.
[Cohen 2009] Cohen, R.; Schocken, J.; Kaldis, A.; Vlachonasios, K.E.; Hark, A.T.; McCain, E.R. The histone acetyltransferase GCN5 affects the inflorescence meristem and stamen development in Arabidopsis (2009), Planta, 230, 1207-1221.
[Kim 2009b] Kim, M.K.; Shin, J.M.; Eun, H.C.; Chung, J.H. The role of p300 histone acetyltransferase in UV-induced histone modifications and MMP-1 gene transcription (2009), PLoS ONE, 4, e4864.
[Milite 2011] Milite, C.; Castellano, S.; Benedetti, R.; Tosco, A.; Ciliberti, C.; Vicidomini, C.; Boully, L.; Franci, G.; Altucci, L.; Mai, A.; Sbardella, G. Modulation of the activity of histone acetyltransferases by long chain alkylidenemalonates (LoCAMs) (2011), Bioorg. Med. Chem., 19, 3690-3701.
[Li 2012a] Li, X.; Li, L.; Pandey, R.; Byun, J.S.; Gardner, K.; Qin, Z.; Dou, Y. The histone acetyltransferase MOF is a key regulator of the embryonic stem cell core transcriptional network (2012), Cell stem cell, 11, 163-178.
[Li 2011] Li, Y.; Jaramillo-Lambert, A.; Hao, J.; Yang, Y.; Zhu, W. The stability of histone acetyltransferase general control non-derepressible (Gcn) 5 is regulated by Cullin4-RING E3 ubiquitin ligase (2011), J. Biol. Chem., 286, 41344-41352.
[Kadiyala 2012] Kadiyala, C.S.; Zheng, L.; Du, Y.; Yohannes, E.; Kao, H.Y.; Miyagi, M.; Kern, T.S. Acetylation of retinal histones in diabetes increases inflammatory proteins: effects of minocycline and manipulation of histone acetyltransferase (HAT) and histone deacetylase (HDAC) (2012), J. Biol. Chem., 287, 25869-25880.
[Zhao 2012] Zhao, H.; Jin, S.; Gewirtz, A.M. The histone acetyltransferase TIP60 interacts with c-Myb and inactivates its transcriptional activity in human leukemia (2012), J. Biol. Chem., 287, 925-934.
[Li 2012b] Li, Y.; Jaramillo-Lambert, A.N.; Yang, Y.; Williams, R.; Lee, N.H.; Zhu, W. And-1 is required for the stability of histone acetyltransferase Gcn5 (2012), Oncogene, 31, 643-652.
[Liu 2013] Liu, Z.; Luo, X.; Liu, L.; Zhao, W.; Guo, S.; Guo, Y.; Wang, N.; He, H.; Liao, X.; Ma, W.; Zhou, H.; Zhang, T. Histone acetyltransferase p300 promotes MKL1-mediated transactivation of catechol-O-methyltransferase gene (2013), Acta Biochim. Biophys. Sin. (Shanghai), 45, 1002-1010.
[Jeffers 2016a] Jeffers, V.; Gao, H.; Checkley, L.A.; Liu, Y.; Ferdig, M.T.; Sullivan, W.J. Garcinol inhibits GCN5-mediated lysine acetyltransferase activity and prevents replication of the parasite Toxoplasma gondii (2016), Antimicrob. Agents Chemother., 60, 2164-2170.
[Secci 2014] Secci, D.; Carradori, S.; Bizzarri, B.; Bolasco, A.; Ballario, P.; Patramani, Z.; Fragapane, P.; Vernarecci, S.; Canzonetta, C.; Filetici, P. Synthesis of a novel series of thiazole-based histone acetyltransferase inhibitors (2014), Bioorg. Med. Chem., 22, 1680-1689.
[Simo-Riudalbas 2015] Simo-Riudalbas, L.; Perez-Salvia, M.; Setien, F.; Villanueva, A.; Moutinho, C.; Martinez-Cardus, A.; Moran, S.; Berdasco, M.; Gomez, A.; Vidal, E.; Soler, M.; Heyn, H.; Vaquero, A.; de la Torre, C.; Barcelo-Batllori, S.; Vidal, A.; Roz, L.; Pastorino, U.; Szakszon, K.; Borck, G.; Moura, C.S.; Carneiro, F.; Zondervan, I.; Savola, S.; Iwakawa, R.; Kohno, T.; Yokota, J.; Esteller, M. KAT6B is a tumor suppressor histone H3 lysine 23 acetyltransferase undergoing genomic loss in small cell lung cancer (2015), Cancer Res., 75, 3936-3945.
[Carradori 2014] Carradori, S.; Rotili, D.; De Monte, C.; Lenoci, A.; D'Ascenzio, M.; Rodriguez, V.; Filetici, P.; Miceli, M.; Nebbioso, A.; Altucci, L.; Secci, D.; Mai, A. Evaluation of a large library of (thiazol-2-yl)hydrazones and analogues as histone acetyltransferase inhibitors: enzyme and cellular studies (2014), Eur. J. Med. Chem., 80, 569-578.
[Inagaki 2016a] Inagaki, Y.; Shiraki, K.; Sugimoto, K.; Yada, T.; Tameda, M.; Ogura, S.; Yamamoto, N.; Takei, Y.; Ito, M. Epigenetic regulation of proliferation and invasion in hepatocellular carcinoma cells by CBP/p300 histone acetyltransferase activity (2016), Int. J. Oncol., 48, 533-540.
[Chen 2013] Chen, L.; Wei, T.; Si, X.; Wang, Q.; Li, Y.; Leng, Y.; Deng, A.; Chen, J.; Wang, G.; Zhu, S.; Kang, J. Lysine acetyltransferase GCN5 potentiates the growth of non-small cell lung cancer via promotion of E2F1, cyclin D1, and cyclin E1 expression (2013), J. Biol. Chem., 288, 14510-14521.
[Stilger 2013] Stilger, K.L.; Sullivan, W.J. Elongator protein 3 (Elp3) lysine acetyltransferase is a tail-anchored mitochondrial protein in Toxoplasma gondii (2013), J. Biol. Chem., 288, 25318-25329.
[Zhang 2015] Zhang, P.; Liu, Y.; Jin, C.; Zhang, M.; Tang, F.; Zhou, Y. Histone acetyltransferase GCN5 regulates osteogenic differentiation of mesenchymal stem cells by inhibiting NF-kappaB (2015), J. Bone Miner. Res., 31, 391-402.
[Zheng 2013] Zheng, X.; Gai, X.; Ding, F.; Lu, Z.; Tu, K.; Yao, Y.; Liu, Q. Histone acetyltransferase PCAF up-regulated cell apoptosis in hepatocellular carcinoma via acetylating histone H4 and inactivating AKT signaling (2013), Mol. Cancer, 12, 96.
[Feller 2015] Feller, C.; Forne, I.; Imhof, A.; Becker, P.B. Global and specific responses of the histone acetylome to systematic perturbation (2015), Mol. Cell, 57, 559-571.
[Fuellgrabe 2013] Fuellgrabe, J.; Lynch-Day, M.A.; Heldring, N.; Li, W.; Struijk, R.B.; Ma, Q.; Hermanson, O.; Rosenfeld, M.G.; Klionsky, D.J.; Joseph, B. The histone H4 lysine 16 acetyltransferase hMOF regulates the outcome of autophagy (2013), Nature, 500, 468-471.
[Hu 2015] Hu, Z.; Song, N.; Zheng, M.; Liu, X.; Liu, Z.; Xing, J.; Ma, J.; Guo, W.; Yao, Y.; Peng, H.; Xin, M.; Zhou, D.X.; Ni, Z.; Sun, Q. Histone acetyltransferase GCN5 is essential for heat stress-responsive gene activation and thermotolerance in Arabidopsis (2015), Plant J., 84, 1178-1191.
[Wang 2014] Wang, J.; Dixon, S.E.; Ting, L.M.; Liu, T.K.; Jeffers, V.; Croken, M.M.; Calloway, M.; Cannella, D.; Hakimi, M.A.; Kim, K.; Sullivan, W.J. Lysine acetyltransferase GCN5b interacts with AP2 factors and is required for Toxoplasma gondii proliferation (2014), PLoS Pathog., 10, e1003830.
[Shrimp 2016] Shrimp, J.H.; Sorum, A.W.; Garlick, J.M.; Guasch, L.; Nicklaus, M.C.; Meier, J.L. Characterizing the covalent targets of a small molecule inhibitor of the lysine acetyltransferase P300 (2016), ACS Med. Chem. Lett., 7, 151-155 .
[Jeffers 2016b] Jeffers, V.; Gao, H.; Checkley, L.A.; Liu, Y.; Ferdig, M.T.; Sullivan, W.J. Garcinol inhibits GCN5-mediated lysine acetyltransferase activity and prevents replication of the parasite Toxoplasma gondii (2016), Antimicrob. Agents Chemother., 60, 2164-2170 .
[Ouyang 2019] Ouyang, C.; Mu, J.; Lu, Q.; Li, J.; Zhu, H.; Wang, Q.; Zou, M.H.; Xie, Z. Autophagic degradation of KAT2A/GCN5 promotes directional migration of vascular smooth muscle cells by reducing TUBA/alpha-tubulin acetylation (2019), Autophagy, 2019, 1-18 .
[Aquea 2017] Aquea, F.; Timmermann, T.; Herrera-Vasquez, A. Chemical inhibition of the histone acetyltransferase activity in Arabidopsis thaliana (2017), Biochem. Biophys. Res. Commun., 483, 664-668 .
[Valerio 2017] Valerio, D.; Xu, H.; Eisold, M.; Woolthuis, C.; Pandita, T.; Armstrong, S. Histone acetyltransferase activity of MOF is required for adult but not early fetal hematopoiesis in mice (2017), Blood, 129, 48-59 .
[Wang 2017] Wang, Y.; Yun, C.; Gao, B.; Xu, Y.; Zhang, Y.; Wang, Y.; Kong, Q.; Zhao, F.; Wang, C.R.; Dent, S.Y.R.; Wang, J.; Xu, X.; Li, H.B.; Fang, D. The lysine acetyltransferase GCN5 is required for iNKT cell development through EGR2 acetylation (2017), Cell Rep., 20, 600-612 .
[Lan 2020] Lan, R.; Wang, Q. Deciphering structure, function and mechanism of lysine acetyltransferase HBO1 in protein acetylation, transcription regulation, DNA replication and its oncogenic properties in cancer (2020), Cell. Mol. Life Sci., 77, 637-649 .
[Yin 2017] Yin, S.; Jiang, X.; Jiang, H.; Gao, Q.; Wang, F.; Fan, S.; Khan, T.; Jabeen, N.; Khan, M.; Ali, A.; Xu, P.; Pandita, T.; Fan, H.; Zhang, Y.; Shi, Q. Histone acetyltransferase KAT8 is essential for mouse oocyte development by regulating reactive oxygen species levels (2017), Development, 144, 2165-2174 .
[Zhang 2018b] Zhang, R.; Wang, J.; Zhao, L.; Liu, S.; Du, D.; Ding, H.; Chen, S.; Yue, L.; Liu, Y.C.; Zhang, C.; Liu, H.; Luo, C. Identification of novel inhibitors of histone acetyltransferase hMOF through high throughput screening (2018), Eur. J. Med. Chem., 157, 867-876 .
[Liu 2019b] Liu, R.; Zhang, Z.; Yang, H.; Zhou, K.; Geng, M.; Zhou, W.; Zhang, M.; Huang, X.; Li, Y. Design, synthesis, and biological evaluation of a new class of histone acetyltransferase p300 inhibitors (2019), Eur. J. Med. Chem., 180, 171-190 .
[Fiorentino 2018] Fiorentino, F.; Mai, A.; Rotili, D. Lysine acetyltransferase inhibitors structure-activity relationships and potential therapeutic implications (2018), Future Med. Chem., 10, 1067-1091 .
[Thorsheim 2016] Thorsheim, K.; Persson, A.; Siegbahn, A.; Tykesson, E.; Westergren-Thorsson, G.; Mani, K.; Ellervik, U. Disubstituted naphthyl beta-D-xylopyranosides Synthesis, GAG priming, and histone acetyltransferase (HAT) inhibition (2016), Glycoconj. J., 33, 245-257 .
[Inagaki 2016b] Inagaki, Y.; Shiraki, K.; Sugimoto, K.; Yada, T.; Tameda, M.; Ogura, S.; Yamamoto, N.; Takei, Y.; Ito, M. Epigenetic regulation of proliferation and invasion in hepatocellular carcinoma cells by CBP/p300 histone acetyltransferase activity (2016), Int. J. Oncol., 48, 533-540 .
[Zhang 2016] Zhang, P.; Liu, Y.; Jin, C.; Zhang, M.; Tang, F.; Zhou, Y. Histone acetyltransferase GCN5 regulates osteogenic differentiation of mesenchymal stem cells by inhibiting NF-kappaB (2016), J. Bone Miner. Res., 31, 391-402 .
[Rouble 2018] Rouble, A.N.; Hawkins, L.J.; Storey, K.B. Roles for lysine acetyltransferases during mammalian hibernation (2018), J. Therm. Biol., 74, 71-76 .
[Dent 2017] Dent, J.R.; Martins, V.F.; Svensson, K.; LaBarge, S.A.; Schlenk, N.C.; Esparza, M.C.; Buckner, E.H.; Meyer, G.A.; Hamilton, D.L.; Schenk, S.; Philp, A. Muscle-specific knockout of general control of amino acid synthesis 5 (GCN5) does not enhance basal or endurance exercise-induced mitochondrial adaptation (2017), Mol. Metab., 6, 1574-1584 .
[Rollins 2017] Rollins, M.; Huard, S.; Morettin, A.; Takuski, J.; Pham, T.T.; Fullerton, M.D.; Cote, J.; Baetz, K. Lysine acetyltransferase NuA4 and acetyl-CoA regulate glucose-deprived stress granule formation in Saccharomyces cerevisiae (2017), PLoS Genet., 13, e1006626 .
[Lamparter 2016] Lamparter, C.; Winn, L. Valproic acid exposure decreases Cbp/p300 protein expression and histone acetyltransferase activity in P19 cells (2016), Toxicol. Appl. Pharmacol., 306, 69-78 .